Regulon: GAT1 regulon (part 2 of 4)
Species: Saccharomyces cerevisiae S288c
Database: YEASTRACT+
Systematic name: YFL021W
Product: Gat1p
Targets: 3959 genes: 141 with DNA binding evidence, 3910 with expression evidence, 92 with both
Sign: positive means that the factor raises the gene's expression

YPQ2, TRR1, SPC110, GGA1, EAF1, BCP1, SEM1, ESF1, KEI1, YPR1, DXO1, CTS2, FRQ1, BCS1, ATP17, COI1, RPP2B, ATO3, RVS167, UBA2, IAT4, RPT3, SXM1, UTP5, PDR15,
TRS120, SIZ1, STE14, DFM1, ERD1, YDR415C, SYF1, RAD30, ARO80, SIP1, CAD1, DYN2, BNA7, TIF35, CYM1, NPL3, GPI17, PPZ2, GPI19, APT2, SSN2, RPS17B, UTP6, TSA2, NHX1,
TFB3, MFA1, MRPL28, SPP41, RMT2, PKH3, SDC1, RPL27B, JIP4, YDR476C, SNF1, PEX29, PHO8, VPS52, VPS60, RIB3, SLD5, PKH1, IZH1, RSM28, VPS3, PUF6, RPL37B, SAM2, LPP1,
PSP1, GMC1, GIN4, GNP1, SDH7, GRX2, SLF1, EMI2, GRH1, SPS1, AGE1, RBA50, QCR7, APA2, HSP31, STL1, RMD6, DLD3, HXT13, YEL067C, SIT1, AVT2, CAN1, CIN8, SOM1,
HAT2, POL5, AFG1, TCA17, IES6, UTR2, CYC7, SPF1, ECM10, BUD16, SNU13, GEA2, PXP1, PMP2, EDC3, UBC8, GLC3, YEA4, GIM4, WBP1, NUG1, NTF2, YER010C, HEM14, GPA2,
RPN3, YAT2, CHO1, GAL83, MIG3, YPT31, ZRG8, EDC2, ARB1, PHM8, MXR1, SAH1, ERG28, MEI4, CAJ1, TPA1, RSM18, HOM3, PIC2, FCY2, RPL34A, PET117, FCY21, GPP2, VHR2,
RGI1, ALD5, PTP3, UTP7, GET2, ILV1, AIM10, TRP2, MET6, PUP3, AST2, RPS8B, SSA4, MAM1, FLO8, KAP123, LSM4, AVT6, YER121W, DSE1, NSA2, LCP5, COM2, RPS26B, GLC7,
YER134C, GDI1, COX15, FTR1, SPT15, SPI1, MYG1, YER158C, RAD4, PAB1, ADK2, BRR2, GRX4, TMT1, FMP10, AGP3, AQY3, ZNF1, ALR2, SWP82, RGD2, SEC53, OTU1, LAM5, FET5,
RPL22B, MIL1, RIM15, AGX1, STE2, BST1, BUD27, GAT1, LPD1, IES1, SEC4, SPB4, LOC1, YPI1, RPN11, SAD1, YFH7, GCN20, CMK1, GSY1, AIP5, YFR018C, FAB1, ROG3, LSB3,
HIS2, ULI1, MET10, ERJ5, KEG1, MRX20, BNA6, KGD4, PRE4, HXK1, IRC7, ZRT1, FZF1, HXK2, HFM1, ZIP2, PDE1, RAI1, GUS1, RTF1, TAD1, CSE1, HAP2, SEC15, EMC4,
SHE10, VID30, OST5, VRG4, SDT1, COG1, NIF3, KIP3, VAM7, MIG2, SIP2, POX1, YGL204C, EMP24, MDS3, GCN1, COX13, TPN1, STR3, GTS1, MPT5, YGL176C, BUD13, ROK1, SPO74,
SUA5, PMR1, YIP5, YGL159W, ARI1, AMS1, PEX14, YGL152C, YGL149W, RPL9A, RRT6, ROG1, HUL5, RPL1B, CWC23, SOH1, MET13, GPG1, PRP43, ARO5, SNF4, NSA1, MLC1, ARC1, VPS73,
YGK1, SEH1, LSG1, SRM1, VPS45, PAN2, SPC105, NUP145, MIY3, MPC1, DBP3, HNM1, RPL7A, AFT1, NPY1, SGF73, PYC1, YBP2, PKP2, SDS23, ERV14, YGL052W, TYW3, TIF4632, DST1,
YGL039W, OCH1, PNC1, VIR1, MIG1, AGA2, RPL24A, RPL30, PGD1, PIB2, GET1, CKB1, MPO1, PMC1, COG7, RPN14, CDH1, CUL3, TFG2, PRP18, STF2, SEC9, NMA2, YGR011W, MSB2,
YGR016W, YGR017W, UGA1, VMA7, THG1, YGR026W, ERV1, POP6, GSC2, RPL26B, YGR035C, ACB1, BUD9, MTE1, NQM1, UFD1, MUP1, PEF1, ADE6, VHT1, GID10, ROM1, UPF3, PRP38, MRPL25,
TWF1, GCD2, RPL11B, PIL1, PDC6, CTT1, NNF2, UTP22, VAS1, RRP46, ASK10, NOP7, VMA21, VOA1, CLB1, YGR111W, SHY1, SPT6, COG2, MEP1, YGR122W, PPT1, YGR127W, UTP8, YGR130C,
TPO2, CBF2, VPS62, BTN2, SKN1, THI4, ENP2, ECL1, RPL24B, GPC1, CCM1, GTO1, CYS4, CHO2, MTR3, NSR1, YGR160W, RTS3, TIF4631, GTR2, MRPS35, CLC1, PEX35, RBG2, UBR1,
HGH1, HIP1, PDX1, XKS1, FYV8, ELP2, YCH1, ADE3, SER2, TRX2, ZPR1, CCH1, AZR1, PHB2, NAS6, MIC26, YGR237C, PEX21, YAP1802, LSC2, SDA1, SOL4, RIE1, NOP19, COQ6,
GND2, RAD2, TNA1, APL6, BUD32, SAY1, MES1, YGR265W, HUA1, EFG1, RTT102, CAB4, SCW4, PXR1, YOR1, UPA1, ERV29, ZUO1, BIO2, DFP4, ARN1, CBP2, MUP3, SBP1, RPL8A,
WSC4, RIM101, NPR3, AIM17, OPI1, MCO14, YHL017W, DUR3, RPS20, OTU2, YHL012W, ETP1, YHL008C, LAG1, RPL14B, OSH7, LEU5, NEM1, GPA1, ERG11, SOD2, RPL27A, YSC84, ARG4, YHR020W,
RPS27B, MYO1, THR1, YHI9, RRM3, YHR033W, PUT2, BCD1, DOG2, DDE1, INM1, CIC1, RSC30, CPR2, FYV4, RPP1, PAN5, RRP3, SSF1, RRP4, TRM5, PCL5, NOP10, QNS1, PPE1,
PTC7, IRE1, LAM4, LRP1, SAM35, STE12, IPI1, RTC3, RPF1, GAR1, MSR1, HXT4, HXT1, HXT5, PAL2, GEP4, BIG1, KIC1, GRE3, YPT35, TRR2, ERP5, YHR112C, BZZ1, ORC6,
LSM12, EPT1, ANS1, YHR131C, ECM14, NSG1, WSS1, YCK1, SPS100, RPL42B, CHS7, DSE2, IMP3, RTT107, LIN1, KEL1, MPC2, SOL3, DNA2, DBP8, NMD3, YHR173C, FMO1, GND1, KOG1,
IKI1, GPI16, PTH1, ERG9, CTF8, MDM31, NVJ1, UTP9, RIX1, AIM18, RPS4B, SCH9, CRG1, FLO5, IMD2, YIL165C, NIT1, YIL163C, SUC2, POT1, BNR1, COA1, UBP7, VPR1, MLP2,
ATG32, YIL141W, TPM2, TMA108, OM45, VHS2, RPL16A, ASG1, MET18, RRT14, KGD1, AYR1, SIM1, PRM5, SDP1, SEC24, PFK26, MOB1, SHQ1, DPH1, XBP1, SGA1, FYV10, BMT5, RSM25,
YIL092W, UTP25, AIM19, KTR7, SDS3, CAB2, AIR1, RCI37, SER33, RPS24B, EFM4, ARC15, VHR1, YIL055C, YIL054W, GPP1, RPL34B, MMF1, DFG10, NEO1, SYG1, MET30, PIG2, PKP1, GVP36,
APQ12, TED1, PRM2, CKA1, CAP2, BCY1, EMA17, EMC5, IRR1, RPB3, FAF1, VID28, BAR1, YIL014C-A, MNT3, PDR11, DOT5, URM1, NAS2, EPS1, INP51, SGN1, MPH1, AIM21, DJP1,
IST3, EGH1, MSL1, SQT1, YIR016W, YAP5, FLO11, SEC11, YVH1, DAL1, DAL4, DAL2, DCG1, DAL7, DAL3, NRE1, IRC24, YIR042C, HXT8, YJL213W, OPT1, YJL211C, PEX2, CBP1, NUC1,
LAA1, YJL206C, PRP21, ECM25, ACO2, PHO90, ELO1, YJL193W, RPS14B, RPS22A, RPL39, BUD19, ATG36, ATG27, CPS1, TOH1, ASG7, YJL169W, ERG20, QCR8, TPK1, YJL163C, JJJ2, FMP33, CIS3,
FAR1, YJL156W-A, FBP26, INO1, DAS1, RPA34, SMT1, IDS2, SFH5, ROQ1, IRC9, YAK1, TIF2, GLG2, RPS21B, YJL132W, URA2, PBS2, GCD14, ALB1, NCA3, UTP10, GSM1, GSH1, SAP185,
PHS1, PET130, BBC1, MPS3, NOP9, CCT8, CYR1, SYS1, COX16, AVT1, MPP10, MRX12, SAG1, APL1, POL31, SUI2, MHO1, TDH2, MET3, SPC1, CAL4, YJR015W, TES1, REC107, RBH2,
GEA1, RAV1, RAD26, YJR038C, GEF1, URB2, SSC1, ANB1, OSM1, APS2, PTK2, CBF1, ARP3, LIA1, YJR071W, NPA3, BNA2, EAF6, STE18, YJR087W, EMC2, GRR1, FIP1, RPL43B, SFC1,
YJR096W, JJJ3, URA8, ECM27, ABM1, CPA2, PXP2, NNF1, STE24, ILM1, ATP2, RPS5, YJR124C, ENT3, VPS70, RSF2, XPT1, MCM22, TIM8, MET5, IML1, HOM6, IPA1, YJR142W, PMT4,
RPS4A, BAT2, YJR149W, DAN4, DAL5, AAD10, YKL222C, COS9, SRY1, URA1, OXP1, STE6, CBT1, EMC3, LOS1, TOR2, YKL202W, MNN4, PEX1, MIA40, MST1, DPH2, PRS1, TPO5, EBP2,
MRPL38, KKQ8, TPK3, MCD4, KDX1, RPS27A, NNR2, MCR1, DBR1, RPT1, RPC25, LTV1, SDH3, TGL1, SHE2, MYO3, PMU1, SSH4, SRP21, DGR2, OAC1, VPH2, SBA1, KTI12, HAP4,
YKL107W, SEG2, GFA1, APE1, HSL1, YPF1, UTP11, MTC2, CWP2, YJU3, MBR1, YKL091C, MIF2, CAB3, HOT13, RRP14, TEF4, DHR2, LHS1, STB6, NUP100, YNK1, YKL066W, YET1, YKL063C,
MSN4, NUP120, ASK1, LPX2, ANR2, MMO1, SPC42, VPS24, PTM1, RGT1, UGP1, TUL1, YKL033W-A, TTI1, IXR1, MAE1, SKA1, ATP7, PUT3, URB1, ARC19, PRP40, CCE1, MRT4, LAC1,
AUR1, MET14, VPS1, OSH6, MEH1, FOX2, FPT1, PRY2, YPT52, HEL1, YKR018C, VPS51, DBP7, RPC37, GCN3, GMH1, YKR033C, DAL80, UTH1, YKR045C, PLN1, NAP1, FMP46, TRK2, RHO4,
TRM2, RPS21A, GLG1, UTP30, LAS1, PAM17, CCP1, BET3, MET1, YKR070W, YKR075C, ECM4, MSA2, TRZ1, MTD1, RPF2, NUP133, DAD2, HBS1, OMA1, TGL4, SRP40, PTR2, RPL40B, UBP11,
BAS1, SIR1, FLO10, MHT1, MMP1, HSU1, JLP1, YCT1, AQY2, FRE6, RPL8B, ATG10, SDH2, ENT4, GRC3, RIX7, YLL032C, HSP104, POM33, BPT1, EMC6, SOF1, COX17, DRS1, MMM1,
ORC3, RTT109, DNM1, NOC3, CMS1, THI73, SSK1, RLP24, TEN1, LOT6, MEU1, PSR2, SDO1, IZH3, SNF7, AAT2, ADE16, RPL15A, YLR031W, RSC58, MLH2, AFB1, YLR041W, PDC1, RPS0B,
FCF2, NRS1, OSW2, SHM2, FRS1, RPL22A, BMT6, PER33, SPC3, FYV7, XYL2, LAM6, RFU1, BUD20, RPL10, EMP46, EMP70, RAX2, ARP6, SMC4, GEP5, SUL2, NYV1, CHA4, ICT1,
ERG27, YLR101C, APC9, YLR108C, YLR112W, AVL9, CLF1, TML25, YLR126C, DCN1, DIP2, ZRT2, USB1, CKI1, TIS11, PUT1, DPH6, SPE4, GID11, PCD1, YLR152C, ACS2, SHH4, PUS5, SEC10,
APS1, DPH5, TAG1, CBF5, RFX1, YLR177W, TFS1, SAM1, VTA1, EMG1, ATG26, HCR1, NCW2, PWP1, NOP56, PBA1, YKE2, COQ9, MSS51, ENT2, HRD3, PNP1, ATG38, CPR6, MSC3,
RSA3, UTP13, IFH1, BNA5, EST1, LIP2, CSC1, GPN3, RCK2, YEF3, YLR257W, GSY2, HSP60, YPT6, RPS28B, NEJ1, SEC22, DCS1, CMG1, YCS4, SMD2, DBP9, YSH1, PUT7, YLR287C,
MEC3, GUF1, COQ11, GCD7, ECM38, MET17, UBC12, IMH1, CDC3, NKP2, EST2, BUD6, SFH1, PEX30, RPL38, YLR326W, NMA1, RPS25B, SGD1, VRP1, RPP0, SPO77, FKS1, GAS2, RPL26A,
YLR345W, BUD8, ILV5, ATG33, ADE13, VPS38, STE11, NMD4, YLR363W-A, GRX8, RPS22B, SSQ1, ARC18, ELO3, CSR1, CTF3, NAM2, IKI3, REH1, RPS29A, ATP10, VPS33, SKI2, DUS3, DUS4,
RPL31B, UTP21, BER1, MAG2, CRN1, SEN1, ATG23, IMD3, CNA1, TSR2, CAR2, LSM3, RPS1A, VMA6, RPL6B, FPR4, LEU3, SST2, PDP3, YLR456W, ERO1, MSC1, RSC9, PGA3, TUB3,
GTR1, NDI1, NGL3, NAB6, ATR1, COQ5, YML108W, URA5, MDM1, NUP188, CAC2, CUE4, TSL1, VPS9, YML096W, UTP14, PRE8, YML090W, YML082W, DUS1, CFF1, BET5, RPL6A, COG8, DAK1,
ORC1, TEM1, RPS1B, SML1, YML057C-A, CMP2, IMD4, SPC2, CYB2, GAL80, RSE1, RRN11, CGI121, AMD1, RAD52, RCF1, USA1, TSA1, YOX1, RPS18B, YML6, RPS17A, NSE5, APT1, CVM2,
YML018C, UBX2, GIS4, TRM12, GLO1, YPT7, CDC5, PLB2, YMR007W, ADI1, HXT2, CLU1, SEC59, BUD22, ERG5, PEX9, CSI1, PEX12, YMR027W, FAR8, ARP9, RCH1, ARA2, MCM1, NUP116,
CSM3, ERB1, STB2, STV1, AAC1, FET3, SEN15, SOV1, AVO2, MOT3, TVP18, SDD2, PDS5, SEG1, PDL32, VBA1, YTA12, YMR090W, NPL6, AIP1, UTP15, SNO1, ATP25, YMR099C, SRT1,
YPK2, PGM2, HFD1, MGR3, ASC1, ADE17, NCW1, STO1, ECM16, POM152, RRB1, ERG29, RIM11, YMR141C, RPS16A, LDO16, IMP1, YIM1, CVM1, DNF3, MSS11, PAH1, ALD3, HOT1, DDR48,
YMR173W-A, PAI3, SIP18, MMT1, FPY1, CTL1, YMR181C, SSO2, RTP1, HSC82, YMR187C, MRPS17, SGS1, RPL36A, ICY1, YMR196W, VTI1, ERG2, HFA1, YMR209C, DML1, EFR3, GAS3, GUA1, ESC1,
ERG8, FMP42, UBP8, MRE11, RRP5, RPS10B, TRI1, RNT1, YHM2, RPL20A, ZRC1, RKR1, GAD1, HOR7, GFD1, COX7, PET111, TRM732, TPS3, YMR262W, SAP30, RSN1, PRP24, TMA23, SCS7,
ZDS1, RCE1, BUL1, ATR2, RIT1, YKU70, ABZ2, HAS1, PRC1, LIP1, DYN3, ADE4, ATM1, YME2, UBP15, YMR304C-A, SCW10, PSE1, NIP1, GLC8, PRE5, YMR315W, DIA1, YMR317W, YMR320W,
YMR321C, RPD3, MDJ2, EGT2, PFA3, VNX1, ABH1, PHA2, ATP11, KRI1, RPS19B, RPL18B, MRX6, RIM21, CAF40, SEC21, POP3, PRM1, CAF120, MET2, YNL276C, GOR1, TOF1, LYP1, YIF1,
ORC5, ATX1, DSL1, SIP3, FOL1, GIS2, NRD1, RAD50, RPA49, CRS1, SUI1, SLA2, ATG2, NAR1, LAP3, YTP1, CSL4, URE2, JJJ1, CNM67, ATG4, POP1, ADE12, ALG9, IES2,
MRX7, SSB2, RIO2, RTT106, SPS18, SPS19, NNR1, SLZ1, YNL195C, YNL194C, YNL193W, CHS1, DUG3, KAR1, UBP10, MRPL19, NPR1, IPI3, YNL179C, RPS3, NOP13, YNL174W, MDG1, APC1, YNL171C,
PSD1, YNL165W, YGP1, ASI2, IGO1, INN1, RPC31, ALF1, LSM7, YNL146W, MFA2, MPF1, MEP2, AAH1, FPR1, YNL134C, KRE33, TOM22, NRK1, SPC98, NMA111, TOM70, NCS2, YNL115C, YNL114C,
RPC19, DBP2, NOP15, YAF9, LEU4, AVT4, RAS2, PHO23, RPS7B, YPT53, YNL092W, RHO2, TOP2, TCB2, MKT1, END3, PMS1, SWS2, IMP4, MLF3, LAT1, TOM7, RPL16B, FKH2, YNL067W-A,
RPL9B, MTQ1, GCD10, NOP2, YNL058C, OCA2, POR1, VAC7, COX5A, COG5, LAP2, YIP3, BOP3, GPI15, SAM50, FAP1, RCM1, PBI2, HEF3, SPO1, PYP1, IDP3, ASI3, SIS1, LST8,
PET8, RLP7, DOM34, LRO1, URK1, YNR014W, TIM23, RCF2, ATP23, YNR021W, MPP6, YNR025C, CPR8, ALG12, PPG1, ABZ1, ARC35, MRPS12, DBP6, AGA1, PET494, TRM112, FPK1, LYS9, BRE5,
POP2, NOG2, ESF2, BIO4, BIO3, PUL4, YNR066C, DSE4, YNR068C, AIF1, COS10, BDS1, YOL163W, YOL162W, CSS3, HPF1, GRE2, YOL150C, DCP1, NOP8, RIB4, PPM2, ARG8, CDC33, RTC1,
BSC6, PFK27, MED7, YGK3, MDH2, TRM13, TRM11, SMF1, RPS19A, YOL118C, RRI2, MSN1, PTH4, ZEO1, WRS1, TRM10, YPQ1, MSH2, MPD2, DUF1, MHF1, PHM7, ATG34, ATG19, REX4,
AVO1, ATP19, BRX1, MDM20, DSC2, SDH5, NBA1, NUF2, HST1, RTG1, INP54, MET22, PRS5, MAM3, ARG1, YOL057W, THI20, AIM39, DDR2, GAL11, GSH2, RRT8, LDS2, PSK2, PEX15,
NOP12, RPP2A, PRE6, YOL037C, SMC5, OPI10, YOL029C, YAP7, MDM38, TOS7, TLG2, RCL1, RPB11, PHO80, RRP6, ALG6, UTP23, DNL4, TSR3, TIR2, RTS1, YOR015W, ROD1, DDL1, AHC1,
BUB3, STI1, CRS5, PEP12, GLO4, CUE5, IRC23, DBP5, ETT1, VHS3, YOR055W, NOB1, LPL1, RPL3, CYT1, MSA1, ALG8, GYP1, UFE1, SKI7, RTS2, BUD21, ATX2, DIA2, TCB1,
TMA46, ECM3, RKI1, RPS7A, YOR097C, CRC1, RAS1, OST2, PIN2, RGS2, LEU9, TFC7, AZF1, CIM1, RPO31, RTC5, RIO1, GCY1, PFY1, ADE2, AFI1, VPS17, RUP1, LSC1, THI80,
ELG1, PNO1, MRPL23, RPB2, SLP1, ISN1, NFI1, PUP1, PET123, MTR10, DDP1, GLN4, YOR169C, YOR170W, DCS2, HEM15, MPC54, SER1, GSP2, IES4, TOA1, LIP5, MCA1, BFR1, HIS3,
NOC2, RET1, NPT1, RPB10, SAS5, AIM41, RFC1, RPB8, HER1, MCP1, RPL33B, MET7, SSP2, PUS7, ESA1, DGA1, APC5, CLP1, TMA16, NAT5, SEC63, CDC31, HNT3, GCD1, RPN8,
DSE3, VPH1, YTM1, MOD5, FSH3, YOR283W, RRP36, YOR289W, YOR292C, RPS10A, RRS1, TIM18, MUM3, CPA1, MCH5, SLY41, YOR309C, NOP58, SFG1, COT1, HSH49, PMT3, MYO2, PDR10, SCD5,
VMA4, ALA1, TEA1, YOR338W, RPA43, RPA190, YOR342C, TYE7, REV1, PYK2, PUT4, MNE1, MSC6, GDS1, SNX3, HAP5, VTS1, PDE2, PRT1, PRE10, YOR365C, SCP1, MRS6, GDH1, YOR376W,
AMF1, YOR385W, YOR387C, YPL277C, SAM3, SAM4, PBI1, ATP15, DIM1, DIP5, KEL3, FUM1, VIK1, YAH1, ATG41, GYP5, YPL247C, YPL245W, SRP68, IQG1, CIN2, YAR1, YPL238C, SUI3, USV1,
NEW1, CHP1, MMT2, FMP40, PCL8, BMS1, CBP3, LEA1, PUS1, NIP7, SRP72, TYW1, PGC1, YPL205C, HRR25, TPK2, AFT2, YIG1, RPL7B, OXR1, APL5, RSA1, POS5, MF(ALPHA)1, UIP4,
RTT10, YPL182C, CTI6, TCO89, TRE1, SPT14, MRPL40, DAP1, ATG29, CDC60, AIM44, TGS1, PRM4, ATG5, NOP53, YPL142C, MKK2, GIP3, RDS2, RPL5, SPO19, NAN1, KAP120, RNY1, DBP1,
PEX25, GDE1, DPC25, MSD1, INA17, MGR2, MSY1, NOG1, SSU1, GLR1, YPL088W, ELP3, SEN54, RPL21B, YPL077C, YPL071C, CWC27, ALD6, GRX5, SUR1, LCL1, LEE1, ARL3, DIG1, SGF11,
ELC1, NOP4, SSN3, ISM1, PMA2, PHO85, TRM44, ERG10, ULP1, IRC15, HST2, RRP12, RET3, TFC8, NCR1, LSP1, SNF8, HAT1, PDH1, YPR003C, AIM45, HAL1, ICL2, SUT2, RPA135,
MRX21, YPR014C, YPR015C, TIF6, RLF2, MCM4, ATP20, AGC1, EAF3, CCL1, ATH1, YOP1, CSR2, SRO7, GLN1, ERV2, IRC16, TIP41, TIF5, PUF2, RPL43A, TAH18, SMK1, SEC8, TFB4,
ARO7, YPR064W, SPE3, MED1, YPR071W, LTP1, OPY2, YPR078C, TEF1, GRS2, DIB1, SRP54, NVJ2, ASR1, SYT1, YPR096C, LEC1, TMH18, SNT309, RPC40, MRD1, RGC1, THI22, YPR127W, SCD6,
YPR130C, SPN1, RRP9, MEP3, KAR3, RRP15, NOC4, ASN1, YPR147C, NCE102, SUE1, PIN3, GPH1, TIF3, MRP2, MET16, JIP5, BSP1, YPR172W, CSA1, DPB2, PRP4, SEC23, GDB1, ATG13,
RPO26, MLC2, SKI3, RPC82, QCR2, AQY1, OPT2, ARR2, GDH3, BDH2, ECM1, PEX22, FLC2, AIM2, GEM1, BOL3, PTA1, ERV46, CDC24, YAL037W, RBG1, FUN12, FUN19, PRP45, GIP4,
SNC1, MYO4, FRT2, MAK16, FUN26, FUN30, PSK1, TPD3, NTG1, DEP1, CYS3, SWC3, SPO7, FUN14, VPS8, TFC3, BUD14, KIN3, CDC15, YAT1, SWH1, YBL113C, SRO77, PKC1, SFT2,
ECM21, BNA4, SCS22, TEL1, RPL23A, HOI1, YBL081W, PET112, NUP170, YBL077W, ILS1, KTI11, PRS4, UBP13, SEF1, PRX1, SKT5, SHP1, YBL055C, TOD6, SEC17, MOH1, RRT1, EDE1, COR1,
ECM13, FUI1, ERD2, URA7, MRPL16, YBL036C, STU1, RIB1, PET9, YBL028C, LSM2, NCL1, MCM2, PIM1, APN2, POP8, FUS3, ACH1, RRN6, FMT1, LAA2, ALK2, SLA1, UTP20, HTA2,
ECM15, NTH2, RER2, COQ1, GPI18, UGA2, DSF2, YBR012C, YBR013C, GRX7, CPP1, FUR4, CHS3, OLA1, ETR1, HMT1, SCO1, QDR3, TCM62, ZTA1, FMP23, RFS1, YBR053C, YRO2, MRX18,
TSC3, AKL1, TRM7, CNM1, NRG2, TIP1, BAP2, RPG1, SEC18, TEC1, MIS1, RPL19A, AAC3, YBR085C-A, IST2, RFC5, KHA1, SRS2, SIP4, ARG3, TRL1, IML2, ARP4, SCP160, PRY1,
SMC3, ARG2, YJL070C, UTP18, YJL068C, MPM1, MRPL8, LAS21, NUP82, BNA3, YHC3, IKS1, LOG1, PEP8, TDH1, MTR4, CHM7, UBX6, GYP6, MHP1, NUP192, HCA4, BET4, YKR104W, YBR219C,
LYS20, YER053C-A, LYS21, GIP2, YLL047W

RNA-seq analysis - WT vs TF Mutant (indirect evidence; Hong 2018, PMID 29620523). Strain FY4. Condition: Middle first acidic phase (day 7): Giant colonies grown on GM solid agar (1% yeast extract, 3% glycerol, 2% agar, 30 mM CaCl2) at room temperature; colonies harvested at day 7, corresponding to the middle first acidic phase. Genes regulated, sign not stated (1920):
SEO1, YAL064W-B, FLO9, YBR089W, TIM12, YBR096W, VPS15, FES1, YMC2, VID24, CMD1, YSA1, CYC8, YBR116C, MUD1, VMA2, OPY1, CCZ1, MEC1, YBR137W, ATG42, BMT2, TBS1, ICS2, AMN1,
TOS1, EXO5, ARL1, PEX32, SSE2, SEC66, SMY2, UMP1, RPS6B, SMP1, YPC1, GDT1, RPS9B, YBR197C, TAF5, DER1, MCM7, YBR206W, DUR12, NGR1, MET8, SDS24, PDB1, TDP1, ROT2,
SWC5, ARC40, VHC1, ABD1, PRP5, THI2, GPX2, ENP1, SRB6, TRS20, YBR259W, SHM1, YPT10, REI1, EFM2, CHK1, PPS1, DPB3, PAF1, SAF1, DUG2, MRPL27, YBR284W, APM3, SUL1,
PHO89, MRC1, KRR1, MIC10, MGR1, PDI1, YCL041C, GLK1, GID7, ATG22, SRO9, RRP7, NFS1, PGS1, YCP4, CIT2, DFP3, ADY2, ADP1, PGK1, CTO1, CWH43, SRD1, PMP1, YCR025C,
NPP1, RIM1, RRP43, TAF2, YCR043C, PER1, IMG1, BUD23, THR4, TAH1, TVS1, ATG15, SOL2, SRB8, ABP1, FIG2, HMRA1, GIT1, YCR099C, EMA35, YCR102C, RDS1, YDL241W, LRG1, GUD1,
AIM6, PHO13, YPD1, PTP1, SHS1, FMP45, RRI1, YDL211C, UGA4, NHP2, GLE1, MRPL11, SEC31, YDL186W, YDL185C-A, GID12, UGA3, NRP1, CDC9, ENT1, DHH1, CMR1, RPC53, NOP14, YDL144C,
RPL41B, CDC53, STF1, RPP1B, VCX1, UBP1, EXP1, YDL118W, NUP84, IWR1, YDL114W, TRM3, RRP42, DUN1, GET3, BUG1, PMT1, RAM1, YDL086W, YDL085C-A, RPP1A, COX9, SYO1, YDL062W, PSA1,
LHP1, STP4, MTF2, PUS9, GPR1, DBP10, PRP9, MPS1, MRX9, YDL023C, GPD1, GPM2, RPN4, OSH2, TSC13, SLX5, ATP16, RMD1, YRB1, RCR2, RAD57, SOK1, SNQ2, PSF1, RAD61,
KCS1, SES1, YDR029W, PST2, MRH1, DET1, DBF4, EMC10, MAK21, YDR061W, RPS13, RRG1, RTR2, DOA4, TPS2, PPH3, TFB5, VPS41, TVP23, SLU7, ILT1, YDR094W, GRX3, BMH2, TMS1,
TMN2, FOB1, TMA64, APC4, KIN1, YDR124W, ECM18, SWF1, FIN1, YDR131C, YCF1, MTQ2, SAN1, SWI5, EKI1, KGD2, GIR2, CPR1, SSY1, CDC37, SUP35, ARG82, CSN9, NVJ3, ATC1,
SND1, SLY1, REF2, YDR199W, YDR203W, MSC2, EBS1, MSS4, UPC2, ADR1, YDR222W, HTB1, HTA1, ADK1, YDR230W, RTN1, MRPL7, SEC26, SNU56, PEX5, TRS23, BTT1, CHL4, RKM4, EXG2,
YDR262W, MTH1, RNH202, RRP45, PHM6, DPP1, SSD1, HDA2, CPR5, HNT2, SUM1, TFB1, SSF2, PIB1, IPK1, OMS1, HIM1, SWA2, DAD4, MRPL35, UTP4, YCG1, YDR327W, SKP1, UBX5,
GPI8, MRX8, SVF1, MRP1, PAL1, YPS7, ATP22, YPQ2, YDR355C, SPC110, GGA1, EAF1, KEI1, CTS2, FRQ1, PHO92, ARH1, LSM6, RGA2, SDH6, ATO3, UBA2, SPT3, SXM1, NCB2,
UTP5, RPB7, MRP20, PDR15, SIZ1, STE14, RRP17, RPL12B, RAD30, SIP1, NPL3, YDR433W, GPI19, APT2, YDR444W, RPS17B, RPS18A, YHP1, TSA2, MFA1, STP1, PKH3, SDC1, UGO1, RPL27B,
JIP4, PEX29, VPS72, RIB3, SLD5, IZH1, MZM1, PUF6, ITR1, RPL37B, PSP1, SMT3, SLF1, AGE1, API2, SNA2, HLR1, CAB1, FDC1, IRC4, YEL077C, RMD6, DLD3, YEL067C, HPA3,
CAN1, HAT2, RPL12A, RML2, TCA17, UTR2, MCM3, BUD16, YEL028W, YEA4, WBP1, MNN1, NOP16, NUG1, NTF2, YER010C, FAA2, GPA2, YAT2, GCD11, CHO1, GAL83, MIG3, FIR1, ZRG8,
EDC2, KRE29, SAH1, CAJ1, RSM18, HOM3, HIS1, FCY2, RPL34A, FCY22, CEM1, GPP2, RRT13, ALD5, ICP55, SER3, YER084W, ILV1, DOT6, RAD51, UBP9, SSA4, NUP157, MAM1, GLE2,
SWI4, LSM4, BOI2, SLX8, SCS2, GLO3, NSA2, LCP5, RPS26B, GLC7, RTR1, PEA2, SPI1, COG3, YER158C, PAB1, DNF1, RPH1, BRR2, RAD24, TMT1, BMH1, FAU1, TOG1, YFL067W,
SNO3, AAD16, AAD6, ALR2, EMP47, FMP32, SEC53, LAM5, RPO41, YFL032W, BST1, BUD27, GAT1, MDJ1, HSP12, IES1, SMC1, BLM10, SEC4, SPB4, RPN11, YFH7, FAR7, YFR012W-A, CMK1,
YFR018C, ROG3, LSB3, HIS2, ULI1, MET10, SMC2, RRT5, RSC8, IRC6, KGD4, YFR056C, ZRT1, FZF1, ZIP2, PDE1, BRR6, RTF1, HAP2, EMC4, SHE10, VID30, OST5, VRG4, EDC1,
SKI8, SIP2, KEX1, MDS3, GCN1, CDC55, RPS26A, STR3, GTS1, MPT5, NUP49, SUA5, SUT1, YIP5, LYS5, PEX14, NUT1, INO80, ARO2, ROG1, GPI10, SEC27, RPL1B, YGL132W, CEG1,
RSM23, CWC23, MET13, CUE3, YGL102C, VPS45, NUP145, NBP35, MIY3, MPC1, AFT1, RPB9, NPY1, ALG2, PYC1, ERV14, YGL052W, MST27, RPT6, HEM2, PNC1, VIR1, MIG1, AGA2, RPL30,
ALK1, GET1, CKB1, BRP1, COG7, SWC4, TFG2, PRP18, STF2, YGR011W, SNU71, YGR018C, UGA1, THG1, RPL26B, BUD9, MTE1, TFC4, SCM4, YGR054W, MUP1, RSC1, LST7, YGR064W, UPF3,
PAC10, YGR079W, SLX9, PIL1, CTT1, NNF2, RRP46, ESP1, TEL2, PCP1, SRB5, VOA1, CLB6, YGR111W, SHY1, YGR114C, SPT6, RPS23A, COG2, YGR122W, ASN2, VSB1, UTP8, SYF2, YGR130C,
PHB1, YGR137W, CBF2, VPS62, BTN2, ENP2, ECL1, NAT2, GPC1, GTO1, PTI1, CHO2, MTR3, NSR1, YGR160W, PEX35, MSM1, YIP1, CBP4, ERG1, TIM13, QCR9, HGH1, BUB1, CRH1,
YGR190C, HIP1, SKI6, FYV8, PCT1, YCH1, TRX2, YGR210C, CCH1, CRM1, TOS2, PHB2, NAS6, KEL2, PEX21, YAP1802, YGR242W, MPC3, SDA1, BRF1, SOL4, ENO1, GND2, MES1, YGR266W,
FOL2, YGR269W, EFG1, RTT102, SCW4, YOR1, BIO2, MAL13, ARN2, DFP4, ARN1, MUP3, RPL8A, ECM29, NPR3, AIM17, OPI1, RPS20, STE20, MRP4, OSH7, QCR10, NEM1, STP2, RPL27A,
YSC84, YSC83, RPS27B, RPN1, YHI9, SLT2, ERC1, YHR033W, PIH1, NEL1, BRL1, PUT2, MSC7, SRB2, NCP1, INM1, SMF2, SSZ1, SSF1, NOP10, OSH3, PPE1, LAM4, RPF1, HXT4,
YHR095W, SFB3, TRA1, SBE22, ERP5, UBA4, FUR1, ARP1, YHR131C, ECM14, IGO2, NSG1, YHR138C, SPS100, RPL42B, DSE2, CRP1, SPO12, RTT107, REC104, KEL1, MPC2, DNA2, MTG2, NMD3,
ATG7, YHR173C, ENO2, FMO1, STB5, SVP26, SSP1, KOG1, PTH1, ERG9, CTF8, NVJ1, AIM46, SMN1, MNL1, SCH9, IMD2, NIT1, YIL163C, SUC2, POT1, COA1, ESL1, MLP2, RPL40A,
ATG32, PAN6, NDC80, REV7, OM45, MET18, RRT14, AYR1, SIM1, QDR2, PRM5, POR2, PFK26, SHQ1, YIL102C, SGA1, FYV10, PRK1, LYS12, UTP25, AVT7, CAB2, AIR1, RCI37, PCI8,
RNR3, FIS1, YRB2, YIL059C, YIL055C, YIL054W, MMF1, SYG1, PIG2, CBR1, PRM2, CAP2, SSM4, EMA17, YIL028W, EMC5, IRR1, RPB3, FAF1, VID28, BAR1, YIL014C-A, DOT5, YIA6, EPS1,
CFD1, SGN1, AIM21, IST3, EGH1, RPR2, MRS1, YVH1, DAL2, DCG1, DAL3, YJL215C, OPT1, YJL211C, NUC1, LAA1, YJL206C, NCE101, PRP21, YJL202C, PHO90, CDC6, YJL193W, RPS14B, RPS22A,
RPL39, MNN5, GON7, RBH1, ATP12, PFD1, ATG27, RPL17B, CPS1, JJJ2, CIS3, INO1, YJL152W, SNA3, TIF2, GLG2, LCB3, PBS2, SPT10, MTC1, ALB1, RPE1, YJL119C, YJL118W, NCA3,
PRM10, GSM1, GSH1, CHS6, SAP185, BBC1, CCT3, NOP9, CYR1, SYS1, COX16, AVT1, MPP10, MRX12, SAG1, APL1, SUI2, MET3, CAL4, PEX39, TES1, REC107, LSM8, BNA1, RAV1,
HUL4, VPS55, SSC1, CYC1, OSM1, RAD7, KCH1, PTK2, CBF1, MNN14, NTA1, HAM1, LIA1, OPI3, MOG1, HOC1, BNA2, AIM24, EAF6, YJR087W, EMC2, BIR1, BUD4, YJR096W, YUH1,
VPS25, URA8, ECM27, ABM1, YMR1, PXP2, STE24, ATP2, ENT3, RSF2, EFM3, MNS1, SGM1, MCM22, TIM8, IML1, MGM101, HMS2, DAL5, YKL222C, FRE2, COS9, JEN1, URA1, OXP1,
SAC1, UBA1, EMC3, LOS1, MNN4, PTK1, MIA40, ACP1, FAT3, MTR2, SPE1, FAS1, PRS1, YKL177W, LST4, EBP2, KKQ8, TPK3, PIR1, PIR3, KDX1, ELF1, RCN1, RPS27A, RSM22,
NNR2, RPC25, SDH3, CTK1, APL2, RMA1, SHE2, SRP21, DGR2, OAC1, SBA1, KTI12, AAT1, SEG2, YKL102C, HSL1, CWP2, CWP1, BUD2, CUE2, MIF2, RRP14, SMY1, PSG1, OSI1,
NUP100, MNR2, MSN4, FBA1, NUP120, TMA19, DEF1, SFK1, ANR2, MMO1, VPS24, UGP1, TUL1, YKL033W-A, IXR1, TFA1, MAK11, RAM2, SWD2, HCS1, ATP7, ARC19, PRP40, CCE1, MRT4,
CAP1, MET14, VPS1, ECM9, MEH1, PRY2, YKR015C, HEL1, YKR018C, VPS51, GCN3, SPO14, DAL80, CAF4, GAP1, YKR041W, UIP5, TRK2, YSR3, TIF1, UTP30, CCP1, YKR070W, DRE2, ECM4,
MTD1, RPF2, NUP133, TVP38, SRP40, RPL40B, UBP11, SIR1, MHT1, MMP1, HSU1, YCT1, RPL8B, VPS13, GRC3, IRC19, YLL032C, HSP104, POM33, YEH1, COX17, MMM1, SFI1, YLR001C, CMS1,
PAM18, RLP24, PSR2, YEH2, IRC25, IZH3, SNF7, AAT2, YLR036C, COX12, STU2, RPS0B, NRS1, OSW2, PER33, FYV7, RFU1, BUD20, YLR076C, FMP25, SIC1, EMP46, GAL2, SRL2, EMP70,
GAA1, XDJ1, GEP5, SUL2, GIS3, IOC2, YLR101C, CCW12, TML25, YLR124W, YLR126C, DCN1, DIP2, ACE2, CKI1, SLX4, NHA1, RMP1, SPE4, PEP3, GID11, STM1, PCD1, YLR152C, ACS2,
SHH4, PUS5, YLR169W, IDP2, CBF5, TFS1, VTA1, SWI6, TOS4, EMG1, ATG26, PWP1, NOP56, HMX1, ENT2, HRD3, CPR6, UTP13, IFH1, BNA5, YLR232W, THI7, CSC1, ERF2, SYM1,
YLR257W, GSY2, LCB5, YPT6, RED1, PDR8, SEC22, YLR269C, DCS1, SMD2, YSH1, YLR279W, ECI1, NNT1, ATP14, YHC1, MET17, STT4, MRPL15, CDC3, EST2, BUD6, MMS22, PEX30, FKS1,
GAS2, RPL26A, ORM2, LUG1, ATG33, YLR358C, NMD4, SSQ1, SEC61, CTF3, NAM2, ART10, CST9, VPS33, DUS3, SEI1, RPL31B, UTP21, VIP1, BER1, INA1, VPS36, YLR419W, URA4, DCK1,
MAG2, CRN1, SEN1, ECM30, CAR2, LSM3, SIR3, GMC2, RPL6B, FPR4, HMG2, LEU3, SST2, YLR456W, NBP1, TUB3, PHO84, YML122C, GTR1, NGL3, NAB6, DAT1, BUL2, YML108W, MDM1,
NUP188, CAC2, YML101C-A, CUE4, TSL1, UTP14, UFO1, AIM33, YML082W, DUS1, CFF1, WAR1, HMG1, TCB3, COG8, ERV41, OGG1, HUG1, SML1, IMD4, SPC2, SUR7, GAL80, AIM32, PRP39,
RRN11, CAT2, LFT1, AMD1, YML034C-A, SRC1, RCF1, USA1, TSA1, APT1, TRM9, UBX2, ERG6, TRM12, VRL1, MVP1, CLU1, BUD22, ERG5, SOK2, PEX9, PEX12, TAP42, RSF1, ARP9,
IMP2, ARG80, ERB1, YMR052C-A, STV1, AAC1, FET3, SEN15, SAM37, RNA14, AEP1, SOV1, ABF2, PDS5, SEC14, YMR082C, ADH3, YMR084W, YMR086C-A, VBA1, YTA12, YMR090W, NPL6, SNO1, YMR099C,
MUB1, LAF1, YPK2, PGM2, ILV2, HFD1, YMR114C, MGR3, SPC24, SHH3, YMR122C, EPO1, DLT1, SAS2, ERG29, RIM11, YMR141C, TIF34, LDO45, LDO16, ATG16, HLJ1, DNF3, MSS11, ALD3,
DDR48, SIP18, MMT1, FPY1, YMR181C, YMR187C, MRPL24, ICY1, VTI1, EFR3, SCJ1, GUA1, TRS130, ESC1, MRE11, MTF1, RPS10B, PEP5, FUS2, RNA1, DFG5, YHM2, ZRC1, ADG3, HOR7,
TRM732, YMR265C, RRN9, DSK2, ATR2, GPI12, YKU70, NGL2, DSS1, ABZ2, HER2, JNM1, PRC1, LIP1, DYN3, ADE4, ADH2, GLC8, FET4, SNZ2, RPD3, PEX6, MDJ2, KRE1, HXT14,
ATP11, RFA2, KRI1, MCK1, YPT11, RPL18B, MRX6, MSB3, MID1, HCH1, SEC2, BNI1, LYP1, IST1, ORC5, ATX1, DSL1, RTC4, MPA43, CRS1, VPS75, SLA2, KEX2, BNI4, PDR16,
ADE12, IES2, MRX7, RTT106, YNL205C, SPS19, YNL195C, YNL193W, KAR1, SWT21, UBP10, MRPL19, YNL174W, APC1, RIA1, RPL42A, YGP1, ASI2, IGO1, NSG2, YCK2, INN1, ALF1, AAH1, FPR1,
YNL134C, CPT1, TEP1, ESBP6, TOM70, DCP2, MLS1, DMA2, DBP2, CYB5, NOP15, YNL108C, LEU4, POL1, MIC27, PHO23, APP1, YPT53, NST1, RHO2, YNL089C, PMS1, SWS2, TPM1, IMP4,
LAT1, YNL058C, OCA2, POR1, COG5, ALG11, SLM2, YIP3, SIW14, KTR5, FAP1, RCM1, PUB1, PBI2, SPO1, ASI3, LST8, HRB1, PET8, CIT1, ATO2, VPS27, URK1, RCF2, MRPL50,
MPP6, YNR025C, CPR8, PPG1, ABZ1, EGO4, MVD1, AGA1, PET494, TRM112, BRE5, ESF2, BIO4, MNT4, FRE4, YNR061C, PUL4, YNR066C, HXT17, AIF1, BDS1, YOL163W, YOL162W, YOL159C-A, HPF1,
ZPS1, FRE7, YOL150C, DCP1, CTR9, NOP8, RIB4, PPM2, MED7, MDH2, TRM13, TRM11, HRP1, RPL18A, MSN1, PAP2, SKM1, ZEO1, ITR2, TPT1, WRS1, HMI1, RFC4, SPO21, MPD2,
DUF1, PHM7, REX4, BRX1, MDM20, SDH5, MET22, CRT10, ARG1, YOL057W, PSH1, DDR2, RRT8, LDS2, PSK2, NOP12, RPP2A, PRE6, YOL037C, OPI10, LAG2, IFM1, TOS7, CMK2, RCL1,
TOP1, IZH2, UTP23, TSR3, YOR008C-A, TIR4, AUS1, RTS1, YOR015W, SFM1, AHC1, BUB3, CIN5, DFG16, SHE4, CYC2, CKB2, GLO4, WHI2, TOM6, DBP5, YOR050C, ETT1, NOB1, ASE1,
YOR062C, CYT1, ALG8, NRT1, SKI7, BUD21, DIA2, OST3, RKI1, RPS7A, YOR097C, KTR1, OST2, VAM3, INP53, TFC7, YOR111W, AZF1, RPO31, RPT5, RIO1, YOR121C, PFY1, ADE2, VPS17,
SFL1, ARP8, ELG1, YOR146W, RPB2, ATG40, ISN1, PET123, SME1, PNS1, DDP1, YOR169C, LCB4, DCS2, MPC54, SER1, GSP2, YOR186W, IES4, MRM1, NPT1, RUD3, RCN2, RPB8, YOR225W,
HER1, MGE1, RPL33B, HES1, PUS7, DGA1, APC5, CLP1, SEC63, TRE2, RPT4, GCD1, DSE3, RBL2, PAC1, VPH1, YTM1, MOD5, CAF20, HEM4, YOR282W, YOR283W, HUA2, RDL2, SNF2,
YPK9, YOR292C, YOR296W, TIM18, YOR302W, CPA1, SLY41, SNU66, YOR314W, MYO2, SNC2, VMA4, MRS2, ALA1, TEA1, YOR338W, YOR343C, TYE7, PYK2, PUT4, CIN1, TFB6, SOG2, MSC6, GDS1,
SNX3, VTS1, PDE2, PRT1, SCP1, RAD17, MRS6, GPB1, ALD4, AMF1, FIT3, FEX1, YPL277C, SAM4, ATP15, MDL2, ACM1, DIP5, KEL3, FUM1, CLN2, YPL247C, RBD2, HUT1, IQG1,
CIN2, SUI3, USV1, GRE1, SAR1, BMS1, YPL216W, LEA1, PUS1, NIP7, IPL1, YPL205C, TPK2, AFT2, YIG1, OXR1, MIY2, MF(ALPHA)1, YPL185W, YPL182C, CTI6, TCO89, NIP100, OYE3, MRX4,
ATG29, AIM44, TGS1, PRM4, PRP46, PPT2, PXA1, TAF14, NAN1, KAP120, RNY1, DBP1, YPL113C, PEX25, GDE1, YPL108W, DPC25, SYH1, MSD1, INA17, MGR2, EEB1, NOG1, RPS6A, SEC16,
YPL071C, YPL068C, CWC27, TIM50, YPL062W, SUR1, LCL1, LEE1, ARL3, SGF11, VPS16, NOP4, SSN3, MRX11, MET31, PMA2, YPL035C, YFS1, ERG10, SKS1, CIP1, RRP12, CHL1, TFC8, ULA1,
HAT1, PDH1, YPR003C, SUT2, MRX21, YPR014C, TIF6, DSS4, MCM4, ATP20, SDD4, EAF3, ATH1, CSR2, HTS1, IRC16, PUF2, RPL43A, YPR050C, MAK3, SMK1, YMC1, ARO7, FCY1, UBA3,
MED1, YPR071W, LTP1, TKL1, GRS2, DIB1, YPR084W, SUA7, SRP54, ASR1, SYT1, MRPL51, SNT309, FHL1, COG4, GLD1, MRD1, ALE2, RRG8, YPR127W, ANT1, SPN1, MSS18, RRP9, LOA1,
YPR146C, NCE102, YPR150W, ORC4, TIF3, MRP2, MET16, YPR170C, BSP1, YPR172W, PRP4, AOS1, GDB1, ATG13, MLC2, SKI3, QCR2, OPT2, YPR196W, ECM1, CNE1, ACS1, OAF1, SPC72, GIP4,
SNC1, DRS2, MAK16, LTE1, CCR4, NTG1, FUN14, EFB1, VPS8, SEN34, ADE1, CDC15, DFP1, FLO1, PKC1, SFT2, ATP1, YBL094C, RPL32, BOI1, YBL081W, RPS8A, PRX1, KIP1, SKT5,
PTC3, YBL055C, PIN4, FUI1, URA7, MRPL16, POL12, YBL029C-A, NCL1, MCM2, FUS3, RRN6, ALK2, ECM15, COQ1, UGA2, DSF2, HHT1, YBR012C, MNN2, FUR4, OLA1, ETR1, RPL4A, HMT1,
SCO1, CHS2, QDR3, ZTA1, FMP23, YRO2, PRP6, UBP14, TSC3, TRM7, YBR062C, ECM2, NRG2, TIP1, BAP2, ALG14, YBR071W, TEC1, MIS1, RFC5, KHA1, GWT1, ARG3, EXO70, ALY2,
APQ13, PSF2, UTP18, MPM1, YJL064W, LAS21, BNA3, YHC3, BIT61, IKS1, ZAP1, LOG1, MTR4, CHM7, MHP1, NUP192, TAD2, ECM19, LYS20, GIP2

RNA-seq analysis - WT vs TF Mutant (indirect evidence; Hong 2018, PMID 29620523). Strain FY4. Condition: Grown in synthetic complete (SC) medium at 30°C to a density of 10^7 cells per mL. Transcription factor gene deletion. Genes regulated, sign not stated (2021):
SEO1, YAL064W-B, PHO5, PBY1, YBR096W, VPS15, MMS4, FES1, EXO84, VID24, AIM3, CMD1, YSA1, YBR116C, GRS1, VMA2, OPY1, CCZ1, CKS1, MEC1, YBR137W, ATG42, BMT2, SUP45, TBS1,
CNS1, ICS2, AMN1, TOS1, EXO5, ARL1, SSE2, NPL4, SEC66, SMY2, UMP1, RPS6B, YPC1, YBR184W, GDT1, PGI1, YBR197C, KTR4, DER1, YBR206W, DUR12, NGR1, MET8, SDS24, PYC2,
PCS60, TDP1, YBR225W, ROT2, OM14, ARC40, PRP5, THI2, GPX2, ENP1, SPO23, SRB6, TRS20, MTC4, SHM1, YPT10, TSC10, SDH8, UBX7, CHK1, PPS1, DPB3, SAF1, YBR284W, CTP1,
SUL1, PCA1, PHO89, MAL33, MRC1, KRR1, PRD1, PBN1, KTA1, MGR1, PDI1, YCL041C, GLK1, ATG22, SRO9, MXR2, RRP7, HIS4, BIK1, LEU2, NFS1, DCC1, BUD3, YCL002C, CIT2,
